CBC2 (SGD:S000006099)
Organism: Saccharomyces cerevisiae S288C
Type: Gene Ontology causal activity model

Annotated activities:
- CBC2 has RNA cap binding [direct assay: PMID 8682299]
- CBC2 acts in mRNA splicing, via spliceosome [mutant phenotype: PMID 8682299]
Other statements:
- CBC2 (part of commitment complex) [direct assay: PMID 8682299]
- CBC2 (part of nuclear cap binding complex) [direct assay: PMID 8811086]